Pathway figure: Long Noncoding RNAs in the Regulation of Cellular Immune Response and Inflammatory Diseases
Paper: Role of Long Noncoding RNAs in the Regulation of Cellular Immune Response and Inflammatory Diseases. Fen Feng, et al. Cells. 2022 Nov;11(22):3642. PMC9688074, F7
Automatic matches of the figure's words to Homo sapiens gene names (unchecked): FUT2, HOTAIR, CTNNB1, TLR4, IL1B
Automatic matches of the figure's words to Mus musculus gene names (unchecked): Fut2, Hotair, Ctnnb1

Caption: Mechanism of lncRNAs in osteoarthritis. In IL-1β-induced OA model, overexpression of lncRNA HOTAIR promotes the expression of MMPs and exacerbates OA. Overexpression of lncRNA HOTAIR increases the activity of Wnt/β-catenin pathway by regulating miR-17-5p/FUT2 axis, which aggravates the injury and apoptosis of chondrocytes. Overexpression of lncRNA OIP5-ASI inhibits apoptosis and inflammation by targeting miR-29b-3p/PGRN. Emodin inhibits the Notch/NF-κB pathway by upregulating lncRNA TUG1, which alleviates the apoptotic and inflammatory response of chondrocytes. LncRNA ARFRP1 is significantly upregulated in LPS-induced chondrocytes, and the downregulation of lncRNA ARFRP1 inhibits activation of NF-κB signaling pathway by targeting miR-15a-5p/TLR4 axis. Knockdown of lncRNA FOXD2-AS1 alleviates inflammatory injury by regulating the miR-27a-3p/TLR4 axis.
